pax9 (ZFIN:ZDB-GENE-980526-399)
Organism: Danio rerio
Type: Gene Ontology causal activity model

Annotated activities:
- pax9 acts causally upstream of or within roof of mouth development [PMID 22016187]
- pax9 has sequence-specific DNA binding [PMID 8900176]